luteolin biosynthesis

Organism: Arabidopsis thaliana
Source: AraCyc PMN 17

Identifier: PWY-5060
Pathway class: Flavone Biosynthesis
Linked pathways: (2S)-eriodictyol -> leucopelargonidin and leucocyanidin biosynthesis -> luteolinidin 5-O-glucoside biosynthesis; luteolin -> luteolin glycosides biosynthesis -> chrysoeriol biosynthesis; (2S)-naringenin -> apigeninidin 5-O-glucoside biosynthesis

Reactions in order:
1. (2S)-naringenin + 2-oxoglutarate + dioxygen => apigenin + succinate + CO2 + H2O + H+ (EC 1.14.20.5; RXN-7686)
   no enzyme is linked to this step in the database
2. (2S)-naringenin + a reduced [NADPH-hemoprotein reductase] + dioxygen => apigenin + an oxidized [NADPH-hemoprotein reductase] + H2O + H+ (EC 1.14.19.76; RXN-7650)
   no enzyme is linked to this step in the database
3. apigenin + a reduced [NADPH-hemoprotein reductase] + dioxygen => luteolin + an oxidized [NADPH-hemoprotein reductase] + H2O (EC 1.14.14.82; RXN66-587)
   no enzyme is linked to this step in the database
   follows step 1
4. (2S)-naringenin + dioxygen + a reduced [NADPH-hemoprotein reductase] => (2S)-eriodictyol + an oxidized [NADPH-hemoprotein reductase] + H2O + H+ (EC 1.14.14.82; RXN-7652)
   enzyme: naringenin,NADPH:oxygen oxidoreductase (3-hydroxylating), encoded by CYP75B1 (AT5G07990); evidence: PMID 11030432. Note: TargetP location: * The gene encoding the flavonoid 3'-hydroxylase in Arabidopsis thaliana was isolated and its molecular function verfied by recombinant expression in yeast. The enzyme converted both naringenin and dihydrokaempferol into the corresponding 3',4'-hydroxylated products, i.e. eriodictyol and dihydroquercetin respectively. The enzyme has been characterized as a cytochrome P450-dependent monooxygenase and was highly expressed in senescing leaves, flowers and siliques [PMID 11030432]
   enzyme: flavonoid 3'-monooxygenase, encoded by CYP75B1 (AT5G07990); evidence: PMID 11030432. Note: TargetP location: * The gene encoding the flavonoid 3'-hydroxylase in Arabidopsis thaliana was isolated and its molecular function verfied by recombinant expression in yeast. The enzyme converted both naringenin and dihydrokaempferol into the corresponding 3',4'-hydroxylated products, i.e. eriodictyol and dihydroquercetin respectively. The enzyme has been characterized as a cytochrome P450-dependent monooxygenase and was highly expressed in senescing leaves, flowers and siliques [PMID 11030432]
5. (2S)-eriodictyol + 2-oxoglutarate + dioxygen => luteolin + succinate + CO2 + H2O (EC 1.14.20.5; RXN-7687)
   no enzyme is linked to this step in the database
6. (2S)-eriodictyol + a reduced [NADPH-hemoprotein reductase] + dioxygen => luteolin + an oxidized [NADPH-hemoprotein reductase] + H2O (EC 1.14.19.76; RXN-7653)
   no enzyme is linked to this step in the database
   follows step 4

Genes (4): TT7, CYP78A8, CYP78A6, CYP78A9
